Type: protein
Organism: Homo sapiens

Targets:
1. [this protein] down-regulates the quantity of ZNRF3 by relocalization. PMID 22575959
2. [this protein] down-regulates ZNRF3 by relocalization. PMID 23151663

Regulator: RSPO1
Identifier: Q2MKA7
Protein name: R-spondin-1